Automatic matches of the figure's words to Homo sapiens gene names (unchecked): BAD, BMF, BAX
Automatic matches of the figure's words to Mus musculus gene names (unchecked): Bad, Bmf, Bax

Caption: Many anti-cancer drugs exert their cytotoxic effects by indirectly up-regulating the pro-apoptotic BH3-only proteins or by decreasing the expression of the pro-survival BCL-2 proteins. In contrast, BH3-mimetics directly antagonise the pro-survival BCL-2 proteins, bypassing defects in upstream signalling pathways such as those mediated by p53, which is commonly inactivated in cancers. Direct activators of BAX or BAK have also been developed as an alternate mechanism for inducing apoptosis.
Paper: Targeting the BCL-2-regulated apoptotic pathway for the treatment of solid cancers. W. Douglas Fairlie, et al. Biochem Soc Trans. 2021 Nov 1;49(5):2397-2410. PMC8589438, F1
Pathway figure: Anti-cancer drugs often work by the induction of apoptosis
